# The Nuclear Pore Complex (NPC) Family (TC 1.I.1) (part 3 of 3)

Transporter Classification Database family. Class 1: Channels/Pores; subclass 1.I: Membrane-bounded Channels. Superfamily: Ankyrin Repeat Domain-containing (Ank) Superfamily. 5 transport systems.

1.I.1.1.5  The nuclear envelope consists of the outer and the inner nuclear membrane, the nuclear lamina and the nuclear pore complexes, which regulate nuclear import and export (Batsios et al. 2019). The major constituent of the nuclear lamina of Dictyostelium is the lamin NE81. It can form filaments like B-type lamins, and it interacts with Sun1, as well as with the LEM/HeH-family protein Src1. Sun1 and Src1 are nuclear envelope transmembrane proteins involved in the centrosome-nucleus connection and nuclear envelope stability at the nucleolar regions, respectively. In conjunction with a KASH-domain protein, Sun1 usually forms a so-called LINC complex. Two proteins with functions reminiscent of KASH-domain proteins at the outer nuclear membrane of Dictyostelium are known; interaptin which serves as an actin connector and the kinesin Kif9 which plays a role in the microtubule-centrosome connector, both of which lack the conserved KASH-domain. The link of the centrosome to the nuclear envelope is essential for the insertion of the centrosome into the nuclear envelope and appropriate spindle formation. Centrosome insertion is involved in permeabilization of the mitotic nucleus, which ensures access of tubulin dimers and spindle assembly factors (Batsios et al. 2019).
Example: Ergosterol biosynthesis, no LBR activity [Nuclear Membrane Complex of Dictyosteilium discoidium, NE81, DDB_G0289429, Lamina, Lamin B type, 1, 2, Nup43, DDB_G0277955, NPC, component of the nuclear pore complex, 3, Nup62, DDB_G0274587, NPC, component of the nuclear pore complex, 4, Sec13L/Seh1, DDB_G0277257, NPC, component of the nuclear pore complex, 4, GLE2/Rae1, DDB_G0283835, NPC, component of the nuclear pore complex, mRNA export, 4, FhkA, DDB_G0293656, Nucleolus, Putative protein kinase, 5, Hsp32/HspC, DDB_G0272819, Nucleolus, Heat shock protein, 5, Src1, DDB_G0293138, INM, LEM-domain protein, 6, Sun1, DDB_G0272869, INM, ONM, LINC complex, centrosome-nucleus connection, centromere-centrosome connection, 3, 7, Ima1, DDB_G0292450, unknown, centromere-centrosome connection, *, Cenp68, DDB_G0293620, Centromeres, Localizes to the clustered centromeres at the INM, 8, 9, Kif9, DDB_G0274603, ONM, KASH type activity, centrosome-nucleus connection, 10, Lis1, DDB_G0288375, ONM, Dynein-associated, microtubule-nucleus connection, 11, Dynein heavy chain, DDB_G0276355, ONM, Dynein-associated, microtubule-nucleus connection, 11, Interaptin/AbpD, DDB_G0287291, ONM, KASH type activity, 3, CP75, DDB_G0283111, Centrosome, Centrosomal core, Mitotic centrosomal membrane insertion, 12, TMEM33, DDB_G0286009, ONM, ER, Transmembrane protein 33, #, RTNLC, DDB_G0293088, ER, Membrane shaping, #, Nurim, DDB_G0288111, INM, ONM, ER, Transmembrane protein, #, Erg24, DDB_G0284407, ONM, ER, Ergosterol biosynthesis, no LBR activity, #, Erg4/Erg24, DDB_G0267448, ER]
Substrates: protein, (ribonucleotide)n+m
Proteins: DDB_G0288111 (Q54JG5) - Uncharacterized protein - Dictyostelium discoideum (Slime mold) - 5 TMS; nup43 (Q54Z22) - Nuclear pore complex protein nup43 - Dictyostelium discoideum (Social amoeba) - Nucleus; nup62 (Q86IX4) - Nsp1_C domain-containing protein - Dictyostelium discoideum (Slime mold); DDB_G0277257 (Q86K39) - Uncharacterized protein - Dictyostelium discoideum (Slime mold); rae1 (Q54QH0) - WD_REPEATS_REGION domain-containing protein - Dictyostelium discoideum (Slime mold); fhkA (Q54BF0) - Probable serine/threonine-protein kinase fhkA - Dictyostelium discoideum (Social amoeba); hspC (P54658) - 32 kDa heat shock protein - Dictyostelium discoideum (Social amoeba); DDB_G0293138 (Q54C61) - MSC domain-containing protein - Dictyostelium discoideum (Slime mold) - 2 TMS; sun1 (Q558Z2) - Sun domain-containing protein 1 - Dictyostelium discoideum (Social amoeba); DDB_G0292450 (Q54D69) - Ima1_N domain-containing protein - Dictyostelium discoideum (Slime mold) - 6 TMS; DDB_G0293620 (Q54BH4) - Uncharacterized protein - Dictyostelium discoideum (Slime mold); kif9 (Q555I8) - Kinesin-related protein 9 - Dictyostelium discoideum (Social amoeba) - 1 TMS; lis1 (Q8I0F4) - Lissencephaly-1 homolog - Dictyostelium discoideum (Social amoeba); dhcA (P34036) - Dynein heavy chain, cytoplasmic - Dictyostelium discoideum (Social amoeba); abpD (O76329) - Interaptin - Dictyostelium discoideum (Social amoeba) - 1 TMS - Nucleus membrane / Single-pass type IV membrane protein / Cytoplasmic side; DDB_G0283111 (Q54RJ3) - Uncharacterized protein - Dictyostelium discoideum (Slime mold); tmem33 (Q54ME7) - Transmembrane protein 33 homolog - Dictyostelium discoideum (Social amoeba) - 5 TMS; rtnlc (Q54CA6) - Reticulon-like protein - Dictyostelium discoideum (Slime mold) - 4 TMS - Endoplasmic reticulum membrane / Multi-pass membrane protein; erg24 (Q54PP1) - Delta(14)-sterol reductase - Dictyostelium discoideum (Social amoeba) - 9 TMS - Membrane / Multi-pass membrane protein; DDB_G0267448 (Q55GJ9) - Uncharacterized protein - Dictyostelium discoideum (Slime mold) - 9 TMS
Structures: 3J6P, 3VKG, 3VKH